SynGO synapse annotation of Tdrd6
GO-CAM causal activity model. Organism: Mus musculus.
Rationale: The protein co-purifies with post-synaptic densities in a purification scheme starting from juvenile mouse hippocampus, and is identified by mass spectrometry. - The protein is listed in Sup.Table S12 tab "other fractions". 19/09/2018 Pim - Protein mentioned on row 3520 of Suppl.Table.12. Experimental description: "juvenile mouse hippocampus"

Annotated activities:
1. activity of Tdrd6 [cell fractionation, mass spectrometry: PMID 25211037]
   occurs in: synapse (part of hippocampal formation) [PMID 25211037]

Gene products: Tdrd6